Reaction: 4-Fluorocyclohexadiene-cis,cis-1,2-diol + NAD+ <=> 4-Fluorocatechol + NADH + H+
KEGG reaction R08105

## Equation
4-Fluorocyclohexadiene-cis,cis-1,2-diol + NAD+ <=> 4-Fluorocatechol + NADH + H+

## Compounds
- NAD+ (C00003, C21H28N7O14P2)
- NADH (C00004, C21H29N7O14P2)
- H+ (C00080, H)
- 4-Fluorocatechol (C16473, C6H5FO2)
- 4-Fluorocyclohexadiene-cis,cis-1,2-diol (C16483, C6H7FO2)

## Substrate-product pairs
- NAD+ / NADH (RC00001)
- 4-Fluorocatechol / 4-Fluorocyclohexadiene-cis,cis-1,2-diol (RC00386)

## Pathways
- Fluorobenzoate degradation (map00364)
- Microbial metabolism in diverse environments (map01120)
- Degradation of aromatic compounds (map01220)

## Enzymes
- (EC 1.3.1.-)

## Comment
- fluorobenzene dihydrodiol dehydrogenase
